Left side:
- 1-hydroxy-6-methoxyphenazine: CHEBI:192366; formula C13H10N2O2, charge 0; SMILES COc1cccc2nc3c(O)cccc3nc12
- S-adenosyl-L-methionine [S-adenosyl-L-methionine zwitterion]: CHEBI:59789; formula C15H23N6O5S, charge 1; SMILES C[S+](CC[C@H]([NH3+])C(=O)[O-])C[C@H]1O[C@@H](n2cnc3c(N)ncnc32)[C@H](O)[C@@H]1O
Right side:
- 1,6-dimethoxyphenazine: CHEBI:192367; formula C14H12N2O2, charge 0; SMILES COc1cccc2nc3c(OC)cccc3nc12
- S-adenosyl-L-homocysteine [S-adenosyl-L-homocysteine zwitterion]: CHEBI:57856; formula C14H20N6O5S, charge 0; SMILES Nc1ncnc2c1ncn2[C@@H]1O[C@H](CSCC[C@H]([NH3+])C(=O)[O-])[C@@H](O)[C@H]1O
- H(+) [hydron]: CHEBI:15378; formula H, charge 1; SMILES [H+]
Reaction SMILES (left to right): COC1=C2N=C3C=CC=C(O)C3=NC2=CC=C1.C[S+](CC[C@H]([NH3+])C(=O)[O-])C[C@H]1O[C@@H](N2C=NC3=C2N=CN=C3N)[C@H](O)[C@@H]1O>>COC1=CC=CC2=NC3=C(C=CC=C3OC)N=C12.NC1=NC=NC2=C1N=CN2[C@@H]1O[C@H](CSCC[C@H]([NH3+])C(=O)[O-])[C@@H](O)[C@H]1O.[H+]
Status: approved, chemically balanced.

Enzymes curated in Swiss-Prot (1 proteins, 1 organisms):
- Lysobacter antibioticus: phzM, Phenazine O-methyltransferase PhzM (A0A172J1V3; physiological direction left-to-right; experimental; PMID:29510028)

Literature: PMID:29510028

These participants make up RHEA:72527: 1-hydroxy-6-methoxyphenazine + S-adenosyl-L-methionine = 1,6-dimethoxyphenazine + S-adenosyl-L-homocysteine + H(+)
